Reaction: 8 CO2 (MNXM13) + Phenol palmitic acid ACP (MNXM5890) + 16 NADP(+) (MNXM5) + 8 ACP (MNXM740696) + 8 H2O (WATER) = 4-hydroxybenzoyl ACP (MNXM6883) + 8 Malonyl-acyl-carrierprotein- (MNXM731940) + 16 NADPH (MNXM738702)
Not balanced or not checked.

The same reaction in each source database:
- ModelSEED: 16 NADPH + 16 H+ + 8 Malonyl-acyl-carrierprotein- + 4-hydroxybenzoyl ACP = 8 H2O + 16 NADP + 8 CO2 + 8 ACP + phenol palmitic acid ACP

Names: fatty-acyl-ACP synthase (phdca); FASPHDCA

Source identifiers: ModelSEED rxn10718
MetaNetX MNXR153516
